Transport of unknown mechanism in Plasmodium cynomolgi strain B
Subsystem of iAM_Pc455, a genome-scale metabolic model of Plasmodium cynomolgi strain B. It holds 1 reaction.
The model file names no subsystems; reactions are grouped by the subsystem or pathway that their identifiers have in BiGG, VMH, KEGG or MetaCyc, so a group may be only a fragment of its pathway.

1. Thiamine transprot (passive - red blood cell) (THMtrbc)
   Thiamin [extracellular space] ⇌ Thiamin [cytosol]
   MetaNetX MNXR131128